Prasugrel Predicted Metabolism Pathway (SMP0174722, PW176400)

Organism: Homo sapiens
Category: Metabolic

Description
Metabolites of Prasugrel are predicted with biotransformer.

Proteins
Cytochrome P450 3A4 (CYP3A4, P08684)

Compounds and other labels in the diagram
Liver; Prasugrel

References
PMID 35536252, PMID 11181494, PMID 3460094, PMID 3267210